# Amobarbital
KEGG compound C07536

[Properties]
- Formula: C11H18N2O3
- Exact mass: 226.1317
- Mol weight: 226.27

[Comment]
- Same as: D00555

[Cross-references]
- CAS: 57-43-2
- PubChem: 9739
- ChEBI: 2673
- J-GLOBAL: J1.381A
